iAM_Pc455: Inositol phosphate metabolism
Organism: Plasmodium cynomolgi strain B
6 reactions and 8 genes.
The model file names no subsystems; reactions are grouped by the subsystem or pathway that their identifiers have in BiGG, VMH, KEGG or MetaCyc, so a group may be only a fragment of its pathway.

1. 1D-myo-inositol-3-phosphate lyase (isomerizing), EC 5.5.1.4
   D-Glucose 6-phosphate <=> 1D-myo-Inositol 3-phosphate  (cytosol)
   Genes: PCYB_102990

2. 1D-myo-Inositol 3-phosphate phosphohydrolase, EC 3.1.3.25
   H2O + 1D-myo-Inositol 3-phosphate => Myo-Inositol + Phosphate  (cytosol)
   Genes: PCYB_012450 or PCYB_011290

3. ATP:1D-myo-inositol-1,4,5-trisphosphate 6-phosphotransferase
   ATP + 1D myo Inositol 1 4 5 trisphosphate => ADP + H+ + 1D myo Inositol 1 4 5 6 tetrakisphosphate  (cytosol)
   Genes: PCYB_142550 or (PCYB_081730 or PCYB_124280) or PCYB_102690

4. D-myo-Inositol-1,4,5-trisphosphate 5-phosphohydrolase
   H2O + 1D myo Inositol 1 4 5 trisphosphate => 1D-myo-Inositol 1,4-bisphosphate + Phosphate  (cytosol)
   Genes: PCYB_112610 or PCYB_012450

5. D-myo-Inositol-1,4-bisphosphate 1-phosphohydrolase, EC 3.1.3.57
   H2O + 1D-myo-Inositol 1,4-bisphosphate => 1D-myo-Inositol 4-phosphate + Phosphate  (cytosol)

6. 1D-myo-Inositol 4-phosphate phosphohydrolase, EC 3.1.3.25
   H2O + 1D-myo-Inositol 4-phosphate => Myo-Inositol + Phosphate  (cytosol)